Enzyme: fructan beta-fructosidase
EC 3.2.1.80
Class: Hydrolases > Glycosylases > Glycosidases, i.e. enzymes that hydrolyse O- and S-glycosyl compounds
Systematic name: beta-D-fructan fructohydrolase
Also called: exo-beta-D-fructosidase; exo-beta-fructosidase; polysaccharide beta-fructofuranosidase; fructan exohydrolase

Reaction
  Hydrolysis of terminal, non-reducing (2->1)- and (2->6)-linked beta-D-fructofuranose residues in fructans

Reactions in KEGG
  Fructan(n+1) + H2O <=> D-Fructose + Fructan(n) (R00879)
  G10535(n+1) + H2O <=> D-Fructose + G10535(n) (R06208)

Pathways
  Fructose and mannose metabolism (map00051)

Comment
  Hydrolyses inulin and levan, and also sucrose.

Orthologs
  fructan beta-fructosidase (fruA, K03332)

History
  EC 3.2.1.80 created 1972

References
  DaCosta T and Gibbons RJ. Hydrolysis of levan by human plaque streptococci. Arch Oral Biol 13:609-17 (1968) PMID:5244285
  Jacques NJ et al. Inducible and constitutive formation of fructanase in batch and continuous cultures of Streptococcus mutans. J Gen Microbiol 131:1625-33 (1985) PMID:4045423
